Possible Homo sapiens genes, matched automatically to the figure's text: ACHE, NTS, TLR4
Possible Mus musculus genes, matched automatically to the figure's text: Ache, Nts, ap, Tlr4

Caption: Inflammatory mediators, such as cytokines, are released by activated macrophages and other immune cells when TLRs and NLRs are activated upon immune challenge. These mediators are detected by sensory components of the afferent arm of the inflammatory reflex (red). Neuronal interconnections between the NTS, AP, DMN, NA, and higher forebrain regions (not shown) integrate afferent signaling and efferent vagus nerve-mediated immunoregulatory output. Efferent vagus nerve cholinergic output to the spleen, liver and gastrointestinal tract (blue) regulates immune activation and suppresses pro-inflammatory cytokine release (dotted red lines). Efferent vagus nerve fibers interact with the splenic nerve to suppress pro-inflammatory cytokine release in spleen – a major organ source of TNF and other pro-inflammatory cytokines in endotoxemia and other inflammatory conditions. This efferent cholinergic arm of the inflammatory reflex is termed the cholinergic anti-inflammatory pathway and can be activated in the brain through mAChR-mediated mechanisms triggered by M1 mAChR agonists and other mAChR ligands, and AChE inhibitors, such as galantamine. Abbreviations: AChE, acetylcholinesterase; AP, area postrema; DMN, dorsal motor nucleus of the vagus nerve; LPS, lipopolysaccharide (endotoxin); mAChR, muscarinic acetylcholine receptor; NA, nucleus ambiguus; NLRs, nucleotide-binding oligomerization domain-like receptors; NTS, nucleus tractus solitarius; TLR4, toll-like receptor 4. (Adapted from [])
Paper: Neural circuitry and immunity. Valentin A. Pavlov, et al. Immunol Res. ;63(0):38-57. PMC4743890, F1
Pathway figure: Neural circuitry and immunity
